Organism: Mammalia
Source: CORUM
Cell line: COS-7 cells
Purification: coimmunoprecipitation
Reference: PMID 10469599

Subunits (2):
- Ptk2b: Protein-tyrosine kinase 2-beta
- Sirpa: Tyrosine-protein phosphatase non-receptor type substrate 1

Complex: Shps1-Pyk2 complex
Analysis done in randomly growing normal cells and bone marrow derived macrophages (BMM) from mice homozygotic for the motheaten (me) mutation and in transfected COS-7 cell line. Formation of the complex was independent of SHP-1 and tyrosine phosphorylation of SHPS-1.
Functions: signaling; cell adhesion; phagocytosis
